Reaction: coenzyme M-coenzyme B heterodisulfide + 2 1,5-dihydrocoenzyme F420 + 2 an oxidized ferredoxin [iron-sulfur] cluster = 2 coenzyme gamma-F420-2 + 2 a reduced ferredoxin [iron-sulfur] cluster + 2 H(+) + coenzyme M + coenzyme B
Mass and charge balanced.
Compounds:
- coenzyme M-coenzyme B heterodisulfide (MNXM1145; chebi:58411), C13H22NO10PS3, charge -4, SMILES C[C@@H](OP(=O)([O-])[O-])[C@H](NC(=O)CCCCCCSSCCS(=O)(=O)[O-])C(=O)[O-]
- 1,5-dihydrocoenzyme F420 (MNXM1370084; chebi:15823), C29H38N5O18P, charge 0, SMILES C[C@H](OP(=O)(O)OC[C@@H](O)[C@@H](O)[C@@H](O)CN1C2=C(C=CC(O)=C2)CC2=C1NC(=O)NC2=O)C(=O)N[C@@H](CCC(=O)N[C@@H](CCC(=O)O)C(=O)O)C(=O)O
- an oxidized ferredoxin [iron-sulfur] cluster (MNXM178; metacycM:Oxidized-ferredoxins), Fe2S2*8, charge 2, SMILES [*][*][Fe+3]1([*][*])[S-2][Fe+3]([*][*])([*][*])[S-2]1
- coenzyme gamma-F420-2 (MNXM1364225; chebi:16848), C29H36N5O18P, charge 0, SMILES C[C@H](OP(=O)(O)OC[C@@H](O)[C@@H](O)[C@@H](O)CN1C2=CC(O)=CC=C2C=C2C(=O)NC(=O)N=C21)C(=O)N[C@@H](CCC(=O)N[C@@H](CCC(=O)O)C(=O)O)C(=O)O
- a reduced ferredoxin [iron-sulfur] cluster (MNXM169; metacycM:Reduced-ferredoxins), Fe2S2*8, charge 1, SMILES [*][*][Fe+2]1([*][*])[S-2][Fe+3]([*][*])([*][*])[S-2]1
- H(+) (MNXM1; mnx:PROTON), H, charge 1, SMILES [H+]
- coenzyme M (MNXM399; chebi:58319), C2H5O3S2, charge -1, SMILES O=S(=O)([O-])CCS
- coenzyme B (MNXM921; chebi:58596), C11H19NO7PS, charge -3, SMILES C[C@@H](OP(=O)([O-])[O-])[C@H](NC(=O)CCCCCCS)C(=O)[O-]

The same reaction in each source database:
- KEGG: Coenzyme B + Coenzyme M + 2 Coenzyme F420 + 2 Reduced ferredoxin + 2 H+ <=> Coenzyme M 7-mercaptoheptanoylthreonine-phosphate heterodisulfide + 2 Reduced coenzyme F420 + 2 Oxidized ferredoxin

Names: CoB,CoM,ferredoxin:coenzyme F420 oxidoreductase; coenzyme F420:CoB-CoM heterodisulfide,ferredoxin reductase
EC numbers: 1.8.98.4 (coenzyme F420:CoB-CoM heterodisulfide,ferredoxin reductase)
Source identifiers: KEGG R11928
MetaNetX MNXR163546
